Svir_39240 regulon
Saccharomonospora viridis DSM 43017, RegPrecise 3

Biological process: Multidrug resistance; Multidrug efflux
Regulator family: GntR/Others
Regulator locus tag: Svir_39240
Regulog: Svir_39240 - Frankineae/Propionibacterineae/Pseudonocardiaceae
Regulator type: Transcription factor
Size: 3 genes in 1 operons
Method: comparative genomics reconstruction; positions are relative to the first gene's start codon

Regulated operons:
- Svir_39240-lp_2743-lp_2744. Site: CATGGTTACCTACATGACTAATGAACCCAG at -45 (score 5.7). Genes: Svir_39240: Transcriptional regulator, GntR family; lp_2743 (Svir_39230): ABC-type multidrug transport system, ATPase component; lp_2744 (Svir_39220): ABC-type multidrug transport system, permease component.
